Organisms with evidence: Streptomyces griseus, Phaffia rhodozyma, Picosynechococcus sp. PCC 7002, Arabidopsis thaliana, Brevibacterium linens, Chlorobaculum tepidum, Oryza sativa Japonica Group, Candidatus Thiodictyon syntrophicum str. Cad16, Chlorobium phaeobacteroides DSM 266, Narcissus pseudonarcissus, Pantoea ananatis, Solanum lycopersicum
Source: MetaCyc
The source copy stores no step order; order and directions below are inferred from shared metabolites.

Steps:
1. all-trans-lycopene => γ-carotene (EC 5.5.1.19)
   enzyme: lycopene β-cyclase [Streptomyces griseus], encoded by crtY (Q9EXK5)
   enzyme: lycopene β-cyclase [Xanthophyllomyces dendrorhous], encoded by crtYB (Q7Z859)
   enzyme: lycopene β-cyclase [Synechococcus sp. PCC 7002], encoded by cruA (A5A545)
   enzyme: lycopene β-cyclase [Arabidopsis thaliana], encoded by LYC (At3g10230); located in plastid
   enzyme: lycopene β-cyclase [Brevibacterium linens], encoded by crtYd (Q9KK79) + crtYc (Q9KK78)
   enzyme: lycopene β-monocyclase [Chlorobaculum tepidum], encoded by cruA (Q8KF75)
   enzyme: lycopene β-cyclase [Oryza sativa], encoded by LYCb (Q6YUU2); cofactors: FADH2
   enzyme: lycopene β-cyclase [Candidatus Thiodictyon syntrophicum str. Cad16], encoded by crtY (G3G010)
   enzyme: lycopen β-monocyclase [Chlorobium phaeobacteroides DSM 266], encoded by cruA (A1BDQ4)
   enzyme: lycopene β cyclase [Narcissus pseudonarcissus], encoded by LCY1 (Q40424)
   enzyme: lycopene β-cyclase [Pantoea ananatis], encoded by crtY (P21687)
   enzyme: lycopene β- cyclase [Solanum lycopersicum], encoded by CrtL-b (Q43503)
2. γ-carotene => β-carotene (EC 5.5.1.19)
   enzyme: γ-carotene β-cyclase [Oryza sativa], encoded by LYCb (Q6YUU2); cofactors: FADH2
   enzyme: γ-carotene β-cyclase [Arabidopsis thaliana], encoded by LYC (At3g10230); located in plastid
   enzyme: lycopene β cyclase [Narcissus pseudonarcissus], encoded by LCY1 (Q40424)
   enzyme: γ-carotene β-cyclase [Pantoea ananatis], encoded by crtY (P21687)
   enzyme: γ-carotene β-cyclase [Streptomyces griseus], encoded by crtY (Q9EXK5)
   enzyme: γ-carotene β- cyclase [Solanum lycopersicum], encoded by CrtL-b (Q43503)
   enzyme: γ-carotene β-cyclase [Brevibacterium linens], encoded by crtYd (Q9KK79) + crtYc (Q9KK78)
   enzyme: γ-carotene β-cyclase [Xanthophyllomyces dendrorhous], encoded by crtYB (Q7Z859)
   enzyme: γ-carotene β-cyclase [Synechococcus sp. PCC 7002], encoded by cruA (A5A545)
   enzyme: γ-carotene β-cyclase [Chlorobium phaeobacteroides DSM 266], encoded by cruB (A1BCY2)
3. β-carotene + 2 oxidized unknown electron carrier => β-isorenieratene + 2 reduced unknown electron carrier (EC 1.3.99.39)
   enzyme: β-carotene desaturase [Streptomyces griseus], encoded by crtU (Q9EXK7); cofactors: FAD
4. β-isorenieratene + 2 oxidized unknown electron carrier => isorenieratene + 2 reduced unknown electron carrier (EC 1.3.99.39)
   enzyme: β-isorenieratene desaturase [Streptomyces griseus], encoded by crtU (Q9EXK7); cofactors: FAD
   enzyme: isorenieratene synthase [Chlorobium phaeobacteroides DSM 266], encoded by crtU (A1BE87)

Genes (11): crtY, crtYB, cruA, LYC, crtYd, crtYc, LYCb, LCY1, CrtL-b, cruB, crtU

Pathway name: isorenieratene biosynthesis I (actinobacteria)

Identifier: PWY-7938
Pathway class: Isorenieratene Biosynthesis
Expected taxonomic range: Actinobacteria
